Pathway: peptidoglycan biosynthesis
Organism: Hahella chejuensis (strain KCTC 2396)

Class: Cell wall biogenesis

Member: Probable peptidoglycan glycosyltransferase FtsW, gene ftsW (HCH_05884), UniProt Q2S9Z1, EC 2.4.99.28
  [GlcNAc-(1->4)-Mur2Ac(oyl-L-Ala-gamma-D-Glu-L-Lys-D-Ala-D-Ala)](n)-di-trans,octa-cis-undecaprenyl diphosphate + beta-D-GlcNAc-(1->4)-Mur2Ac(oyl-L-Ala-gamma-D-Glu-L-Lys-D-Ala-D-Ala)-di-trans,octa-cis-undecaprenyl diphosphate = [GlcNAc-(1->4)-Mur2Ac(oyl-L-Ala-gamma-D-Glu-L-Lys-D-Ala-D-Ala)](n+1)-di-trans,octa-cis-undecaprenyl diphosphate + di-trans,octa-cis-undecaprenyl diphosphate + H(+) [RHEA:23708]
  Location: Cell inner membrane; Multi-pass membrane protein
  Function: Peptidoglycan polymerase that is essential for cell division.
  Evidence for the pathway: by sequence model
Member: Phospho-N-acetylmuramoyl-pentapeptide-transferase, gene mraY (HCH_05886), UniProt Q2S9Y9, EC 2.7.8.13
  UDP-N-acetyl-alpha-D-muramoyl-L-alanyl-gamma-D-glutamyl-meso-2,6-diaminopimeloyl-D-alanyl-D-alanine + di-trans,octa-cis-undecaprenyl phosphate = di-trans,octa-cis-undecaprenyl diphospho-N-acetyl-alpha-D-muramoyl-L-alanyl-D-glutamyl-meso-2,6-diaminopimeloyl-D-alanyl-D-alanine + UMP [RHEA:28386]
  Cofactors: Mg(2+)
  Location: Cell inner membrane; Multi-pass membrane protein
  Function: Catalyzes the initial step of the lipid cycle reactions in the biosynthesis of the cell wall peptidoglycan: transfers peptidoglycan precursor phospho-MurNAc-pentapeptide from UDP-MurNAc-pentapeptide onto the lipid carrier undecaprenyl phosphate, yielding undecaprenyl-pyrophosphoryl-MurNAc-pentapeptide, known as lipid I.
  Evidence for the pathway: by sequence model
Member: UDP-N-acetylglucosamine 1-carboxyvinyltransferase, gene murA (HCH_05307), UniProt Q2SBJ4, EC 2.5.1.7
  phosphoenolpyruvate + UDP-N-acetyl-alpha-D-glucosamine = UDP-N-acetyl-3-O-(1-carboxyvinyl)-alpha-D-glucosamine + phosphate [RHEA:18681]
  Location: Cytoplasm
  Evidence for the pathway: by sequence model
Member: UDP-N-acetylmuramate--L-alanine ligase, gene murC (HCH_05882), UniProt Q2S9Z3, EC 6.3.2.8
  UDP-N-acetyl-alpha-D-muramate + L-alanine + ATP = UDP-N-acetyl-alpha-D-muramoyl-L-alanine + ADP + phosphate + H(+) [RHEA:23372]
  Location: Cytoplasm
  Evidence for the pathway: by sequence model
Member: UDP-N-acetylmuramoylalanine--D-glutamate ligase, gene murD (HCH_05885), UniProt Q2S9Z0, EC 6.3.2.9
  UDP-N-acetyl-alpha-D-muramoyl-L-alanine + D-glutamate + ATP = UDP-N-acetyl-alpha-D-muramoyl-L-alanyl-D-glutamate + ADP + phosphate + H(+) [RHEA:16429]
  Location: Cytoplasm
  Evidence for the pathway: by sequence model
Member: UDP-N-acetylglucosamine--N-acetylmuramyl-(pentapeptide) pyrophosphoryl-undecaprenol N-acetylglucosamine transferase, gene murG (HCH_05883), UniProt Q2S9Z2, EC 2.4.1.227
  di-trans,octa-cis-undecaprenyl diphospho-N-acetyl-alpha-D-muramoyl-L-alanyl-D-glutamyl-meso-2,6-diaminopimeloyl-D-alanyl-D-alanine + UDP-N-acetyl-alpha-D-glucosamine = di-trans,octa-cis-undecaprenyl diphospho-[N-acetyl-alpha-D-glucosaminyl-(1->4)]-N-acetyl-alpha-D-muramoyl-L-alanyl-D-glutamyl-meso-2,6-diaminopimeloyl-D-alanyl-D-alanine + UDP + H(+) [RHEA:31227]
  Location: Cell inner membrane; Peripheral membrane protein; Cytoplasmic side
  Evidence for the pathway: by sequence model
